Text mining of the figure suggests these Homo sapiens genes: MT-CO2, MAP2K1, RAF1, MAPK3, KCNJ11, PLCB2, GNB3, GNG13, TAS1R2, ITPR2, KCNN3, KCNN2, KCNN1, REN, GJA1, GJD2, TPCN1, TPCN2, VDAC2, VDAC3, PRRT2, PLCB3, AGT, IL18, GNAQ, ACE, APLN, APLNR, TRPA1, TRPV1, CA1
Text mining of the figure suggests these Mus musculus genes: mt-Co2, ras, Map2k1, Raf1, Mapk3, Kcnj11, Plcb2, Gnb3, Gng13, Tas1r2, Itpr2, Kcnn3, Kcnn2, Kcnn1, cy, Gja1, Gjd2, Tpcn1, Tpcn2, Vdac2, Vdac3, Prrt2, Plcb3, Agt, Il18, Gnaq, Ace, Apln, Aplnr, Trpa1, Trpv1

Caption: Schematic depiction of possible reactions induced by severe acute respiratory syndrome coronavirus 2 (SARS-CoV-2) via interactions with human ion channels (HICs). The signaling pathway map depicts the biological processes affected upon SARS-CoV-2 infection and the drugs interacting with HICs. The edges representing the relationship between the nodes are provided in the legend.
Paper: Deciphering the Interactions of SARS-CoV-2 Proteins with Human Ion Channels Using Machine-Learning-Based Methods. Nupur S. Munjal, et al. Pathogens. 2022 Feb;11(2):259. PMC8874499, F3
Pathway figure: Deciphering the Interactions of SARS-CoV-2 Proteins with Human Ion Channels Using Machine-Learning-Based Methods
